# GRIP1 (glutamate receptor interacting protein 1)

Organism: Homo sapiens
Source: CollecTRI2
Regulator class: candidate transcription cofactor
Content: signed links from curated resources and from text mining of abstracts (ExTRI2); counts in brackets are statements of an increase or a decrease

Activated targets (40):
- VEGFD (vascular endothelial growth factor D): ExTRI2; PMID 18199540
- CDKN1A (cyclin dependent kinase inhibitor 1A): ExTRI2; PMID 10817756
- COL1A2 (collagen type I alpha 2 chain): ExTRI2; PMID 15234273
- KIF5C (kinesin family member 5C): ExTRI2 (2 up, 0 down); PMID 31757889
- TAS2R64P (taste 2 receptor member 64, pseudogene): ExTRI2; PMID 14966289
- NR1D1 (nuclear receptor subfamily 1 group D member 1): ExTRI2; PMID 12114512
- LGALS4 (galectin 4): ExTRI2; PMID 12130539
- SLC1A3 (solute carrier family 1 member 3): ExTRI2; PMID 15657939
- CXADR (CXADR cell adhesion molecule): ExTRI2; PMID 15591315
- CYP3A4 (cytochrome P450 family 3 subfamily A member 4): ExTRI2 (3 up, 0 down); PMID 31280915, 18299335
- GRIA2 (glutamate ionotropic receptor AMPA type subunit 2): ExTRI2 (6 up, 1 down); PMID 17207582, 16055064, 12458226, 16037816, 14501219, 10985351, 27793771, 19534762 and 2 more
- SLC30A9 (solute carrier family 30 member 9): ExTRI2; PMID 15988012
- CYP24A1 (cytochrome P450 family 24 subfamily A member 1): ExTRI2; PMID 37408241
- ESRRG (estrogen related receptor gamma): ExTRI2; PMID 19690166
- BCL2 (BCL2 apoptosis regulator): ExTRI2; PMID 20664923
- IRF3 (interferon regulatory factor 3): ExTRI2; PMID 27085678
- STAT1 (signal transducer and activator of transcription 1): ExTRI2; PMID 20679482
- SRR (serine racemase): ExTRI2 (3 up, 0 down); PMID 17697119
- CD38 (CD38 molecule): ExTRI2; PMID 19805480
- FGB (fibrinogen beta chain): ExTRI2; PMID 11418615
- MEF2C (myocyte enhancer factor 2C): ExTRI2 (2 up, 0 down); PMID 11713257, 12130539
- VDR (vitamin D receptor): ExTRI2 (4 up, 0 down); PMID 12529369, 11250942, 10809746, 14726489
- KLRC3 (killer cell lectin like receptor C3): ExTRI2; PMID 17395694
- MYOG (myogenin): ExTRI2; PMID 10817756, 15044954
- HNF1A (HNF1 homeobox A): ExTRI2; PMID 9812974
- MMP9 (matrix metallopeptidase 9): ExTRI2; PMID 18790699
- ESR1 (estrogen receptor 1): ExTRI2 (7 up, 1 down); PMID 12138084, 9506965, 12114525, 9111344, 23936147, 20608937, 10848625, 11010967
- SYN1 (synapsin I): ExTRI2 (2 up, 0 down); PMID 16157387
- MIR29A (microRNA 29a): ExTRI2; PMID 36309571
- AR (androgen receptor): ExTRI2 (5 up, 0 down); PMID 18178153, 14662770, 12123801
- NR3C2 (nuclear receptor subfamily 3 group C member 2): ExTRI2; PMID 9111344
- BGLAP (bone gamma-carboxyglutamate protein): ExTRI2 (2 up, 1 down); PMID 11250942, 12009019, 12481024
- NR1I3 (nuclear receptor subfamily 1 group I member 3): ExTRI2; PMID 12000748
- COL2A1 (collagen type II alpha 1 chain): ExTRI2 (2 up, 0 down); PMID 20346402
- CYP2B7P (cytochrome P450 family 2 subfamily B member 7, pseudogene): ExTRI2; PMID 15000748
- SLC1A2 (solute carrier family 1 member 2): ExTRI2; PMID 15657939
- NR3C1 (nuclear receptor subfamily 3 group C member 1): ExTRI2 (4 up, 2 down); PMID 18096310, 12481024, 9111344, 23159735, 19074285, 15459252
- RORA (RAR related orphan receptor A): ExTRI2; PMID 10478845
- GRIA1 (glutamate ionotropic receptor AMPA type subunit 1): ExTRI2; PMID 35863680
- AHR (aryl hydrocarbon receptor): ExTRI2; PMID 28878246

Repressed targets (6):
- MMP13 (matrix metallopeptidase 13): ExTRI2; PMID 12481024
- TNF (tumor necrosis factor): ExTRI2; PMID 16483936
- PTGS2 (prostaglandin-endoperoxide synthase 2): ExTRI2 (1 up, 1 down); PMID 18945810
- SERPINE1 (serpin family E member 1): ExTRI2 (1 up, 1 down); PMID 16423881
- CTLA4 (cytotoxic T-lymphocyte associated protein 4): ExTRI2; PMID 26601915
- CXCL8 (C-X-C motif chemokine ligand 8): ExTRI2; PMID 12481024

Targets with no sign in the literature, given a positive sign by the database's default rules (12):
- IL1B (interleukin 1 beta): ExTRI2; PMID 9625493
- TFF1 (trefoil factor 1): ExTRI2; PMID 18499756
- AXIN2 (axin 2): ExTRI2; PMID 27144473
- KAT2A (lysine acetyltransferase 2A): ExTRI2; PMID 10809234
- UGT1A1 (UDP glucuronosyltransferase family 1 member A1): ExTRI2; PMID 15557560
- ESR2 (estrogen receptor 2): ExTRI2; PMID 16951146
- IL23A (interleukin 23 subunit alpha): ExTRI2; PMID 9625493
- NR2C1 (nuclear receptor subfamily 2 group C member 1): ExTRI2; PMID 17389641
- PPARG (peroxisome proliferator activated receptor gamma): ExTRI2; PMID 31582651
- IL6 (interleukin 6): ExTRI2; PMID 21474440
- ESRRB (estrogen related receptor beta): ExTRI2; PMID 17389641
- KLK3 (kallikrein related peptidase 3): ExTRI2; PMID 12376534
